MNXR103966: RE3563

Reaction: 18E-20-oxo-20-CoA-LTB4 + H2O = 20-CoA-20-oxo-18R-hydroxyleucotriene B4
Mass and charge balanced.
Compounds:
- 18E-20-oxo-20-CoA-LTB4 (MNXM734420; biggM:CE6186), C41H57N7O21P3S, charge -5, SMILES CC(C)(COP(=O)([O-])OP(=O)([O-])OC[C@H]1O[C@@H](N2C=NC3=C(N)N=CN=C32)[C@@H](O)[C@H]1OP(=O)([O-])[O-])C(O)C(=O)NCCC(=O)NCCSC(=O)C=CCC/C=C\C[C@H](O)C=C/C=C/C=C[C@H](O)CCCC(=O)[O-]
- H2O (WATER; mnx:WATER), H2O, charge 0, SMILES [H]O[H]
- 20-CoA-20-oxo-18R-hydroxyleucotriene B4 (MNXM734693; biggM:CE6187), C41H59N7O22P3S, charge -5, SMILES CC(C)(COP(=O)([O-])OP(=O)([O-])OC[C@H]1O[C@@H](N2C=NC3=C(N)N=CN=C32)[C@@H](O)[C@H]1OP(=O)([O-])[O-])C(O)C(=O)NCCC(=O)NCCSC(=O)C[C@@H](O)CC/C=C\C[C@H](O)/C=C/C=C/C=C\[C@H](O)CCCC(=O)[O-]

The same reaction in each source database:
- BiGG RE3563M (RE3563): 20-CoA-20-oxo-18R-hydroxyleucotriene B4 = H2O H2O + 18E-20-oxo-20-CoA-LTB4
- BiGG RE3563X (RE3563): 20-CoA-20-oxo-18R-hydroxyleucotriene B4 = H2O H2O + 18E-20-oxo-20-CoA-LTB4
